AACSP1 (Homo sapiens): relations recorded in Comparative Toxicogenomics Database

AACSP1 is affected by Arsenic [PMID 24525453]; Lactic Acid [PMID 30851411]; benzo[a]pyrene [PMID 32234424]; butanal [PMID 26079696]; nickel atom [PMID 24768652, 25583101]; propanal [PMID 26079696]; valproic acid [PMID 25979313, 29154799].